Glyoxylate cycle in Brucella suis biovar 1 (strain 1330)

Class: Carbohydrate metabolism

Sub-pathway: (S)-malate from isocitrate
Step 2 of 2: Malate synthase G, gene glcB (BR1648), UniProt Q8FZ50, EC 2.3.3.9
  glyoxylate + acetyl-CoA + H2O = (S)-malate + CoA + H(+) [RHEA:18181]
  Cofactors: Mg(2+)
  Location: Cytoplasm
  Function: Involved in the glycolate utilization. Catalyzes the condensation and subsequent hydrolysis of acetyl-coenzyme A (acetyl-CoA) and glyoxylate to form malate and CoA.
  Evidence for the pathway: by sequence model
